Pathway figure: Three theoretical scenarios regarding lung epithelial cell apoptosis during pneumovirus infection, which may co-exist
Paper: Apoptosis in Pneumovirus Infection. Elske van den Berg, et al. Viruses. 2013 Jan;5(1):406-422. PMC3564127, Figure 3
Automatic matches of the figure's words to Homo sapiens gene names (unchecked): CASP5, CASP3, TNFRSF10C, TNFRSF10D, CASP1, CASP4, CASP6, CASP2, CASP14, TNFRSF10B, CASP9, TNFRSF1A, CASP7, TNFRSF1B, BCL2, CASP8, CASP12, CASP10, TNFRSF10A, FAS

Caption: Three theoretical scenarios regarding lung epithelial cell apoptosis during pneumovirus infection, which may co-exist. First (A), viral infection triggers the mitochondrial (intrinsic) apoptotic pathway via interaction with Bcl-2 family proteins. Second (B), death receptor ligands (either membrane-bound or soluble) presented or secreted by local immune cells activate the death receptor (extrinsic) apoptotic pathway in viral-infected cells. Similarly, granzymes released from effector lymphocytes into the cytosol of target cells induce apoptosis. Viral infection may modulate the susceptibility to death receptor ligands or granzymes by altering the expression of and interaction with the protein machinery, such as surface death receptors, involved in these pathways. Third (C), bystander (uninfected) epithelial cells undergo apoptosis as a result of extensive, non-specific signaling via the death receptor (extrinsic) and/or granzyme apoptotic pathway.
